A KEGG ortholog group

Functional classification
  KEGG Orthology (KO) > Not Included in Pathway or Brite > Unclassified: signaling and cellular processes > Others

This ortholog is erythroid membrane-associated protein.
KEGG ortholog K28628
Symbol: ERMAP

Genes in model organisms
  Homo sapiens (human): ERMAP
  Mus musculus (house mouse): Ermap
  Rattus norvegicus (rat): Ermap

References
  Su YY et al. Human ERMAP: an erythroid adhesion/receptor transmembrane protein. Blood Cells Mol Dis 27:938-49 (2001) PMID:11783959
